Organism: Saccharolobus islandicus (strain Y.N.15.51 / Yellowstone #2) (Sulfolobus islandicus)

Member: Diphthine synthase, gene dphB (YN1551_1590), UniProt C3NHR8, EC 2.1.1.98
  2-[(3S)-amino-3-carboxypropyl]-L-histidyl-[translation elongation factor 2] + 3 S-adenosyl-L-methionine = diphthine-[translation elongation factor 2] + 3 S-adenosyl-L-homocysteine + 3 H(+) [RHEA:36415]
  Function: S-adenosyl-L-methionine-dependent methyltransferase that catalyzes the trimethylation of the amino group of the modified target histidine residue in translation elongation factor 2 (EF-2), to form an intermediate called diphthine. The three successive methylation reactions represent the second step of diphthamide biosynthesis.
  Evidence for the pathway: by sequence model

Pathway: peptidyl-diphthamide biosynthesis (protein modification) in Saccharolobus islandicus (strain Y.N.15.51 / Yellowstone #2) (Sulfolobus islandicus).
